Oxidative phosphorylation in Anas platyrhynchos (Mallard) (Anas boschas)

Class: Energy metabolism

Member: Cytochrome c oxidase subunit 1, gene MT-CO1, UniProt P50656, EC 7.1.1.9
  4 Fe(II)-[cytochrome c] + O2 + 8 H(+)(in) => 4 Fe(III)-[cytochrome c] + 2 H2O + 4 H(+)(out) [RHEA:11436]
  Cofactors: heme, Cu cation
  Location: Mitochondrion inner membrane; Multi-pass membrane protein
  Evidence for the pathway: by similarity
